# (-)-alpha-Terpineol <=> 1,8-Cineole
KEGG reaction R06422

[Equation]
(-)-alpha-Terpineol <=> 1,8-Cineole

[Compounds]
1,8-Cineole (C09844, C10H18O)
(-)-alpha-Terpineol (C11393, C10H18O)

[Substrate-product pairs]
1,8-Cineole / (-)-alpha-Terpineol (RC01512)

[Pathways]
Monoterpenoid biosynthesis (map00902)
Biosynthesis of secondary metabolites (map01110)

[Enzymes]
1,8-cineole synthase (EC 4.2.3.108)

[Orthologs]
1,8-cineole synthase (TPS-Cin, K07385): Arabidopsis TPS-CIN

[Comment]
following after R06421
